Possible Homo sapiens genes, matched automatically to the figure's text: BMP8A, BMP4, GDF1, MAPK8, INHBB, BMP3, MAP2K1, BMP5, BMP2, BMP7, GDF3, BMP10, FOSL1, INHBA, BMP1, MAPK3, MAPK10, GDF6, MAPK14, RNF111, MAP2K2, BMP6, BMP15, ACTC1, ACTG1, ACTG2, FOS, FOSB, AMH, MAP2K4, NKX2-5, BCL2, GDF2, INHA, GDF7, MAPK11, MAPK9, TGFB2, MAPK13, MAPK12, IL10, JUNB, BMP8B, GDF5, OPN1LW, JUN, RAF1, MAPK1, PIAS4, TLX2, PMEPA1, TRAF6, JUND, ZNF423, ACTB, ACTA2, SMAD3, SMAD1, SMAD4, SMAD5, SMAD6, SMAD7, FOSL2, VDR, NODAL, SMURF2, TFE3, TGFB3, TGFB1, NR2C2, SERPINE1, PITX2, FOXH1, SMAD9, SMAD2, HOXC8, MAP4K1, ACTA1, SOS1, RUNX2, GSC, TAB1, SKI, GRB2, HDAC1, KRAS, HRAS, SOS2, NRAS

Caption: (Panel 5A) Expression levels of elements of the TGF-β signaling pathway following infection with wt-FV3. (Panel 5B) Expression levels of elements of the TGF-β signaling pathway following infection with Δ18K KO virus. Gene transcripts indicated in red were upregulated, whereas those in green were down regulated relative to control (i.e., mock-infected) cells. The intensity of the color reflects the level of up or down regulation.
Paper: Differential Transcription of Fathead Minnow Immune-related Genes Following Infection with Frog virus 3, an Emerging Pathogen of Ectothermic Vertebrates. Kwang Cheng, et al. Virology. ;0:77-86. PMC4046121, F5a
Pathway figure: Differential Transcription of Fathead Minnow Immune-related Genes Following Infection with Frog virus 3, an Emerging Pathogen of Ectothermic Vertebrates
